Pathway: terpenoid biosynthesis
Organism: Zea perennis (Perennial teosinte) (Euchlaena perennis)

Class: Secondary metabolite biosynthesis

Member: (E)-beta-farnesene synthase, UniProt C7E5W0, EC 4.2.3.47
  (2E,6E)-farnesyl diphosphate = (E)-beta-farnesene + diphosphate [RHEA:27425] PMID:19646721
  Cofactors: Mg(2+), Co(2+), Mn(2+)
  Location: Cytoplasm
